Pathway figure: Tumor necrosis factorA (TNFA) downstream signaling pathway mediated by two TNFA receptors, TNFR1 and TNFR2, and by membrane form of TNFA (mTNFA) reverse signaling
Paper: Complexity of TNF-α Signaling in Heart Disease. Filip Rolski, et al. J Clin Med. 2020 Oct;9(10):3267. PMC7601316, F1
Automatic matches of the figure's words to Homo sapiens gene names (unchecked): ACE, TRADD, TRAF2, TRAF3

Caption: Overview of tumor necrosis factor-α (TNF-α) downstream signaling pathway mediated by two TNF-α receptors, TNFR1 and TNFR2, and by membrane form of TNF-α (mTNF-α) reverse signaling.
